# Mismatch repair
KEGG network element N01432, Homo sapiens
Type: Reference

[Definition]
(MSH2+MSH6,MSH3) == (MLH1+PMS2,PMS1,MLH3) == PCNA == RFC -> RPA == EXO1 -> POLD,POLE -> LIG1

[Steps]
Step 1: (MSH2+MSH6,MSH3) forms a complex with (MLH1+PMS2,PMS1,MLH3).
Step 2: (MLH1+PMS2,PMS1,MLH3) forms a complex with PCNA.
Step 3: PCNA forms a complex with RFC (RFC1+RFC2+RFC3+RFC4+RFC5).
Step 4: RFC activates RPA (RPA1+RPA2+RPA3).
Step 5: RPA forms a complex with EXO1.
Step 6: EXO1 activates POLD,POLE ((POLD1+POLD2+POLD3+POLD4), (POLE+POLE2+POLE3+POLE4)).
Step 7: POLD,POLE activates LIG1.

[Genes]
MSH2; mutS homolog 2 (GeneID 4436)
MSH6; mutS homolog 6 (GeneID 2956)
MSH3; mutS homolog 3 (GeneID 4437)
MLH1; mutL homolog 1 (GeneID 4292)
PMS2; PMS1 homolog 2, mismatch repair system component (GeneID 5395)
PMS1; PMS1 homolog 1, mismatch repair system component (GeneID 5378)
MLH3; mutL homolog 3 (GeneID 27030)
PCNA; proliferating cell nuclear antigen (GeneID 5111)
RFC1; replication factor C subunit 1 (GeneID 5981)
RFC2; replication factor C subunit 2 (GeneID 5982)
RFC3; replication factor C subunit 3 (GeneID 5983)
RFC4; replication factor C subunit 4 (GeneID 5984)
RFC5; replication factor C subunit 5 (GeneID 5985)
RPA1; replication protein A1 (GeneID 6117)
RPA2; replication protein A2 (GeneID 6118)
RPA3; replication protein A3 (GeneID 6119)
EXO1; exonuclease 1 (GeneID 9156)
POLD1; DNA polymerase delta 1, catalytic subunit (GeneID 5424)
POLD2; DNA polymerase delta 2, accessory subunit (GeneID 5425)
POLD3; DNA polymerase delta 3, accessory subunit (GeneID 10714)
POLD4; DNA polymerase delta 4, accessory subunit (GeneID 57804)
POLE; DNA polymerase epsilon, catalytic subunit (GeneID 5426)
POLE2; DNA polymerase epsilon 2, accessory subunit (GeneID 5427)
POLE3; DNA polymerase epsilon 3, accessory subunit (GeneID 54107)
POLE4; DNA polymerase epsilon 4, accessory subunit (GeneID 56655)
LIG1; DNA ligase 1 (GeneID 3978)

[Network maps]
Mismatch repair (nt06503)

[Pathways]
Mismatch repair (hsa03430)

[References]
Rahimian E et al. DNA repair pathways as guardians of the genome: Therapeutic potential and possible prognostic role in hematologic neoplasms. DNA Repair (Amst) 96:102951 (2020) doi:10.1016/j.dnarep.2020.102951
Pannafino G and Alani E. Coordinated and Independent Roles for MLH Subunits in DNA Repair. Cells 10:948 (2021) doi:10.3390/cells10040948
Xavier A et al. Comprehensive mismatch repair gene panel identifies variants in patients with Lynch-like syndrome. Mol Genet Genomic Med 7:e850 (2019) doi:10.1002/mgg3.850
Chung J et al. DNA Polymerase and Mismatch Repair Exert Distinct Microsatellite Instability Signatures in Normal and Malignant Human Cells. Cancer Discov 11:1176-1191 (2021) doi:10.1158/2159-8290.CD-20-0790
